GNAO1 (guanine nucleotide binding protein (G protein), alpha activating activity polypeptide O)
Signalling relations curated in SPIKE. Organism: Homo sapiens.

Member of: G-alpha (I) (family); GNA (family)
Downstream: GNAO1 activates (+) DVL1 by physical interaction [Egger-Adam 2010, PMID 19705439]
Interacts with: S1PR5 (IP) [PMID 16189514]; RGS14 (IP) [PMID 16189514]; ATP6V0D1 (IP) [PMID 16713569]; DCTN2 (IP) [PMID 16169070]; DVL1 [PMID 19561403, 19705439]; ADORA1 (IP) [PMID 16713569]; NGB (IP) [PMID 16189514]; RGS4 (IP) [PMID 16189514]; RGS7 (IP) [PMID 16189514]; CXCR5 [PMID 15251452]